# ydaO-yuaA regulon

Organism: Mycobacterium sp. JLS
Source: RegPrecise 3
Regulator type: RNA regulatory element
Size: 1 genes in 1 operons
Method: comparative genomics reconstruction; positions are relative to the first gene's start codon

Regulated operons:
Operon rpfA
  Element: GCCCGATAGCGCCGA... at -213 (score 40.7)
  rpfA (Mjls_4862): Probable resuscitation-promoting factor RpfA

Biological process: Osmotic stress response; Cell wall metabolism
Regulator family: RF00379
Regulog: ydaO-yuaA - Mycobacteriaceae
